5-aminoisoquinolinone
Mus musculus, Comparative Toxicogenomics Database, MeSH C411425

Interactions in context:
- 5-aminoisoquinolinone inhibits the reaction [Ethanol results in increased expression of ACACA mRNA] (PMID 27984176)
- [Dietary Fats co-treated with 5-aminoisoquinolinone] results in decreased expression of ACACA mRNA (PMID 27984176)
- 5-aminoisoquinolinone inhibits the reaction [Ethanol results in increased expression of ACACB mRNA] (PMID 27984176)
- [Dietary Fats co-treated with 5-aminoisoquinolinone] results in decreased expression of ACACB mRNA (PMID 27984176)
- [Dietary Fats co-treated with 5-aminoisoquinolinone] results in decreased expression of ACOX1 mRNA (PMID 27984176)
- 5-aminoisoquinolinone inhibits the reaction [Ethanol results in increased expression of CCL3 mRNA] (PMID 27984176)
- 5-aminoisoquinolinone inhibits the reaction [Lipopolysaccharides results in increased secretion of CCL3 protein] (PMID 27984176)
- 5-aminoisoquinolinone inhibits the reaction [Ethanol results in increased expression of CCR2 mRNA] (PMID 27984176)
- [Ethanol co-treated with Dietary Fats co-treated with 5-aminoisoquinolinone] results in decreased expression of CCR2 mRNA (PMID 27984176)
- 5-aminoisoquinolinone inhibits the reaction [Ethanol results in increased expression of CXCL2 mRNA] (PMID 27984176)
- [Ethanol co-treated with Dietary Fats co-treated with 5-aminoisoquinolinone] results in decreased expression of CXCL2 mRNA (PMID 27984176)
- 5-aminoisoquinolinone inhibits the reaction [Ethanol results in increased expression of CYBB mRNA] (PMID 27984176)
- [Dietary Fats co-treated with 5-aminoisoquinolinone] results in decreased expression of FASN mRNA (PMID 27984176)
- 5-aminoisoquinolinone inhibits the reaction [Ethanol results in increased expression of G6PC1 mRNA] (PMID 27984176)
- 5-aminoisoquinolinone inhibits the reaction [Ethanol results in increased expression of GCK mRNA] (PMID 27984176)
- 5-aminoisoquinolinone inhibits the reaction [Ethanol results in increased expression of GPT protein] (PMID 27984176)
- [Ethanol co-treated with Dietary Fats co-treated with 5-aminoisoquinolinone] results in decreased expression of GPT protein (PMID 27984176)
- 5-aminoisoquinolinone inhibits the reaction [Ethanol results in increased expression of ICAM1 mRNA] (PMID 27984176)
- [Ethanol co-treated with Dietary Fats co-treated with 5-aminoisoquinolinone] results in decreased expression of ICAM1 mRNA (PMID 27984176)
- 5-aminoisoquinolinone inhibits the reaction [Ethanol results in increased expression of IFNG mRNA] (PMID 27984176)
- 5-aminoisoquinolinone inhibits the reaction [Ethanol results in increased expression of IL1B mRNA] (PMID 27984176)
- [Ethanol co-treated with Dietary Fats co-treated with 5-aminoisoquinolinone] results in decreased expression of IL1B mRNA (PMID 27984176)
- [Ethanol co-treated with Dietary Fats co-treated with 5-aminoisoquinolinone] results in decreased expression of LY6G mRNA (PMID 27984176)
- 5-aminoisoquinolinone inhibits the reaction [Ethanol results in increased expression of MPO mRNA] (PMID 27984176)
- [Ethanol co-treated with Dietary Fats co-treated with 5-aminoisoquinolinone] results in decreased expression of MPO protein (PMID 27984176)
- 5-aminoisoquinolinone inhibits the reaction [Ethanol results in increased expression of NCF1 mRNA] (PMID 27984176)
- 5-aminoisoquinolinone inhibits the reaction [Ethanol results in increased expression of NOS2 mRNA] (PMID 27984176)
- 5-aminoisoquinolinone inhibits the reaction [Ethanol results in increased activity of PARP1 protein] (PMID 27984176)
- 5-aminoisoquinolinone inhibits the reaction [PARP1 protein results in increased susceptibility to Acetaminophen] (PMID 15601672)
- [Dietary Fats co-treated with 5-aminoisoquinolinone] results in decreased expression of PPARA mRNA (PMID 27984176)
- 5-aminoisoquinolinone inhibits the reaction [Ethanol results in decreased activity of SIRT1 protein] (PMID 27984176)
- 5-aminoisoquinolinone inhibits the reaction [Ethanol results in decreased expression of SIRT1 mRNA] (PMID 27984176)
- 5-aminoisoquinolinone inhibits the reaction [Ethanol results in increased expression of SREBF1 mRNA] (PMID 27984176)
- [Dietary Fats co-treated with 5-aminoisoquinolinone] results in decreased expression of SREBF1 mRNA (PMID 27984176)
- 5-aminoisoquinolinone inhibits the reaction [Ethanol results in increased expression of TNF mRNA] (PMID 27984176)
- 5-aminoisoquinolinone inhibits the reaction [Lipopolysaccharides results in increased secretion of TNF protein] (PMID 27984176)
- [Ethanol co-treated with Dietary Fats co-treated with 5-aminoisoquinolinone] results in decreased expression of TNF mRNA (PMID 27984176)

Effects on cell and tissue processes:
- 5-aminoisoquinolinone inhibits the reaction [Ethanol results in increased cellular response to DNA damage stimulus], in Liver (PMID 27984176)
- 5-aminoisoquinolinone inhibits the reaction [Ethanol results in increased cysteine-type endopeptidase activity], in Liver (PMID 27984176)
- 5-aminoisoquinolinone inhibits the reaction [Ethanol results in decreased cytochrome-c oxidase activity], in Liver, Mitochondria (PMID 27984176)
- 5-aminoisoquinolinone inhibits the reaction [[Ethanol results in increased lipid catabolic process] which results in increased abundance of 4-hydroxy-2-nonenal], in Liver (PMID 27984176)
- 5-aminoisoquinolinone inhibits the reaction [Ethanol results in decreased NAD biosynthetic process], in Liver (PMID 27984176)
- 5-aminoisoquinolinone inhibits the reaction [Ethanol results in decreased NADH dehydrogenase (ubiquinone) activity], in Liver, Mitochondria (PMID 27984176)
- 5-aminoisoquinolinone inhibits the reaction [Ethanol results in increased peptidyl-tyrosine modification], in Liver (PMID 27984176)
- 5-aminoisoquinolinone inhibits the reaction [Ethanol results in increased triglyceride biosynthetic process], in Liver (PMID 27984176)
- [Dietary Fats co-treated with 5-aminoisoquinolinone] results in decreased triglyceride biosynthetic process, in Liver (PMID 27984176)
